2-amino-3-hydroxycyclopent-2-enone (cpd32979) in ModelSEED biochemistry

formula C5H7NO2, charge 0, mass 113.116; SMILES [NH3+][C-]1C(=O)CCC1=O; InChIKey IRVJZZYKHCIUSD-UHFFFAOYSA-N

Synonyms: 2-amino-3-hydroxycyclopentenone; AKOS006337466; SureCN2028133

MetaCyc CPD-16935

Formed in:
- 5-aminolevulinyl-CoA => CoA + H+ + 2-amino-3-hydroxycyclopent-2-enone (rxn41652)
Consumed in:
- ATP + 2-amino-3-hydroxycyclopent-2-enone + (2E,4E,6E)-2,4,6-octatrienoic acid <=> PPi + AMP + H+ + 2,4,6-octatrienyl-2-amino-3-hydroxycyclopent-2-enone (rxn46738)